High agonist sensitivity (CHRNA2)2:(CHRNB4)3 nAChR activated by Acetylcholine. (Human)
Organism: Homo sapiens
Type: Gene Ontology causal activity model
Gene products: CHRNA2, CHRNB2, CHRNB4

Activities:
1. acetylcholine-gated monoatomic cation-selective channel activity, enabled by acetylcholine-gated channel complex (made of CHRNA2, CHRNB2, CHRNB4) [PMID 24467848]
   cation (located in extracellular region) => cation (located in cytoplasm) [PMID 24467848]
   occurs in: synapse [PMID 24467848]
   part of: acetylcholine receptor signaling pathway [PMID 24467848]
   small-molecule activator (+): acetylcholine